Larbat2016.2 - Modeling the diversion of primary carbon flux into secondary metabolism under variable nitrate and light or dark conditions (Light Dark Cycles) (BioModels BIOMD0000000858)

Publication: PMID 27164436
Annotated as: GO:0018958, GO:0005985, GO:0005982

This is a global mathematical model describing metabolic partitioning of carbon resources in plants between growth and defense, as a function of nitrate fertilization. The model hinges on the dynamics of sucrose inflow/outflow properties. The model also accounts for variations in photosynthetic activity as dictated by a daily light/dark cycle.

Compartments: compartment (size 1) 

Species
- sucr: initial 0.748; CHEBI:17992
- EtrioseP: initial 2.825; NCIT:C49887; CHEBI:27137
- Ephe: initial 9.751e-07; CHEBI:15882; NCIT:C49887
- N: initial 4.998; CHEBI:17632
- starch: initial 6.041; CHEBI:28017
- Next: initial 20; fixed; CHEBI:17632; GO:0005576
- Enitrate: initial 18.742; CHEBI:17632; NCIT:C49887
- trioseP: initial 0; CHEBI:27137
- ECO2: initial 1; fixed; NCIT:C49887; CHEBI:16526
- Estarch: initial 5.95; CHEBI:28017; NCIT:C49887

Reactions
1. Sucrose_Formation_TrioseP: trioseP => sucr
   modifier: EtrioseP (raises the rate)
   rate = compartment * Function_for_Sucrose_Formation_TrioseP(k4, EtrioseP, trioseP)
2. Sucrose_Consumption_Ephe: sucr => (nothing)
   modifier: Ephe (raises the rate)
   rate = compartment * Function_for_Sucrose_Consumption_Ephe(k9, sucr, Ephe, f_I_phe)
3. Sucrose_Consumption_PCF: sucr => (nothing)
   rate = compartment * Function_for_Sucrose_Consumption_PCF(k5, sucr, f_act_pcf)
4. Sucrose_Consumption_PCF_Lignin: sucr => (nothing)
   rate = compartment * Function_for_Sucrose_Consumption_PCF_Lignin(k14, k15, sucr)
5. Sucrose_Formation_Starch: starch => sucr
   modifier: Estarch (raises the rate)
   rate = compartment * Function_for_Sucrose_Formation_Starch(k37, starch, Estarch)
6. EtrioseP_Formation_Constant: (nothing) => EtrioseP
   rate = compartment * Constant_flux__irreversible(k1)
7. EtrioseP_Consumption_Sucrose: EtrioseP => (nothing)
   modifier: sucr (raises the rate)
   rate = compartment * Function_for_EtrioseP_Consumption_Sucrose(k2, sucr, EtrioseP, k3)
8. Ephe_Formation_Sucrose: (nothing) => Ephe
   modifier: sucr (raises the rate)
   rate = compartment * Function_for_Ephe_Formation_Sucrose(k6, sucr, f_I_E_phe_outfl)
9. Ephe_Consumption: Ephe => (nothing)
   rate = compartment * Henri_Michaelis_Menten__irreversible(Ephe, k8, k7)
10. N_Formation: (nothing) => N
   modifiers: Next (raises the rate), Enitrate (raises the rate)
   rate = compartment * Function_for_N_Formation(k11, Next, Enitrate)
11. N_Consumption: N => (nothing)
   rate = compartment * k12 * N
12. Next_Consumption: Next => (nothing)
   modifier: Enitrate (raises the rate)
   rate = compartment * Function_for_Next_Consumption(g, k11, Next, Enitrate)
13. Starch_Formation: trioseP => starch
   rate = compartment * k10 * trioseP
14. Enitrate_Formation: (nothing) => Enitrate
   rate = compartment * Constant_flux__irreversible(k26)
15. Enitrate_Consumption: Enitrate => (nothing)
   modifier: N (raises the rate)
   rate = compartment * Function_for_Enitrate_Consumption(k27, N, Enitrate, k28)
16. TrioseP_Formation: (nothing) => trioseP
   modifier: ECO2
   rate = compartment * Function_for_TrioseP_Formation(k29, f_act_trioseP, ECO2)
   PMID 27164436
17. ECO2_Formation: (nothing) => ECO2
   rate = compartment * Constant_flux__irreversible(k30)
18. ECO2_Consumption: ECO2 => (nothing)
   modifier: trioseP
   rate = compartment * Function_for_ECO2_Consumption(k31, trioseP, ECO2, k32)
19. Estarch_Formation: (nothing) => Estarch
   rate = compartment * Constant_flux__irreversible(k34)
20. Estarch_Consumption: Estarch => (nothing)
   modifier: sucr (raises the rate)
   rate = compartment * Function_for_Estarch_Consumption(k35, sucr, Estarch, k36)

Rules and equations
- Light_Dark_Tracker = {time - 24 * ceiling(time / 24) if time < 0 xor 24 < 0; otherwise time - 24 * floor(time / 24)} - 12
- k29 = {10.1 if Light_Dark_Tracker < 0; otherwise 0}
- f_I_phe = k38 / (k38 + N)
- f_I_E_phe_outfl = k39 / (k39 + N)
- f_act_pcf = N / (k13 + N)
- f_act_trioseP = N / (k33 + N)

Functions
- Constant_flux__irreversible(v) = v
- Henri_Michaelis_Menten__irreversible(substrate, Km, V) = V * substrate / (Km + substrate)
- Function_for_Sucrose_Formation_TrioseP(k4, EtrioseP, trioseP) = k4 * EtrioseP * trioseP
- Function_for_Sucrose_Consumption_Ephe(k9, sucr, Ephe, f_I_phe) = k9 * sucr * Ephe * f_I_phe
- Function_for_Sucrose_Consumption_PCF(k5, sucr, f_act_pcf) = k5 * sucr * f_act_pcf
- Function_for_Sucrose_Consumption_PCF_Lignin(k14, k15, sucr) = (k14 + k15) * sucr
- Function_for_Sucrose_Formation_Starch(k37, starch, Estarch) = k37 * starch * Estarch
- Function_for_EtrioseP_Consumption_Sucrose(k2, sucr, EtrioseP, k3) = k2 * sucr * EtrioseP / (k3 + EtrioseP)
- Function_for_Next_Consumption(g, k11, Next, Enitrate) = g * k11 * Next * Enitrate
- Function_for_TrioseP_Formation(k29, f_act_trioseP, ECO2) = k29 * f_act_trioseP * ECO2
- Function_for_ECO2_Consumption(k31, trioseP, ECO2, k32) = k31 * trioseP * ECO2 / (k32 + ECO2)
- Function_for_Ephe_Formation_Sucrose(k6, sucr, f_I_E_phe_outfl) = k6 * sucr * f_I_E_phe_outfl
- Function_for_Enitrate_Consumption(k27, N, Enitrate, k28) = k27 * N * Enitrate / (k28 + Enitrate)
- Function_for_Estarch_Consumption(k35, sucr, Estarch, k36) = k35 * sucr * Estarch / (k36 + Estarch)
- Function_for_N_Formation(k11, Next, Enitrate) = k11 * Next * Enitrate

Parameters
k1 = 1; k2 = 1; k3 = 1e-05; k4 = 5; k5 = 5.5; k6 = 10; k7 = 9.8; k8 = 1e-06; k9 = 1; k10 = 10; k11 = 0.2; k12 = 15
k13 = 1; k14 = 0.2; k15 = 0.2; k26 = 0.5; k27 = 0.1; k28 = 1e-06; k30 = 0; k31 = 0; k32 = 1e-05; k33 = 1e-11; k34 = 9.8; k35 = 10
k36 = 0.0001; k37 = 0.1; k38 = 0.02; k39 = 1000; g = 1